Curated chemical-gene interactions, Comparative Toxicogenomics Database
Organism: Oryctolagus cuniculus

Interactions in context:
- the compound inhibits the reaction [EGF protein promotes the reaction [SLC22A8 protein results in increased uptake of estrone sulfate]] (PMID 15238352)

Compound: SC 560 (MeSH C115461)
